Candidate Homo sapiens genes, from OCR of the figure and alias matching: TGFBR1, SMAD4, TGFBR2, MTOR
Candidate Mus musculus genes, from OCR of the figure and alias matching: Tgfbr1, Smad4, Tgfbr2, Mtor

Caption: a | Normal transforming growth factor-β (TGFβ) signalling in TGFβ-responsive cells (blue cells) feeds through the type 2 TGFβ receptor (TGFBR2) to activate downstream signalling targets. Canonical signalling is activated through phosphorylation of TGFBR1 to induce nuclear localization and transcriptional activity of SMADs. Non-canonical signalling can occur independently of SMAD proteins and includes activation of RHOA, AKT and MAPK pathways. Early in tumorigenesis, TGFβ functions as a tumour suppressor, partly through the SMAD-dependent induction of cell cycle arrest. b | One hypothesis is that selective pressure leads to the expansion of the population of tumour cells that harbour inactivating mutations in the TGFβ pathway, thus allowing them to overcome the growth-inhibitory effects of active TGFβ signalling. As outlined by Levy et al., loss of TGFβ responsiveness (green cells) can occur through loss-of-function mutations, loss of expression or promoter methylation of genes (shown by the grey circles) that encode TGFβ receptors or SMADs. JNK, JUN N-terminal kinase; mTOR, mammalian target of rapamycin; PAR6, partitioning defective 6 homologue; ROCK1, RHO-associated protein kinase 1; RSMAD, receptor SMAD; SBE, SMAD-binding element.
Paper: The roles of TGFβ in the tumour microenvironment. Michael Pickup, et al. Nat Rev Cancer. ;13(11):788-799. PMC4025940, F1
Pathway figure: Roles of TGFB in the tumour microenvironment
